BLOC1S6-PI4K2A complex
Homo sapiens, CORUM

Two complexes, the WASH complex (an endosomal Arp2/3 activator) and the biogenesis of lysosome-related organelles complex-1 (BLOC-1), interact with and are regulated by the lipid kinase phosphatidylinositol-4-kinase type IIalpha (PI4K2A). It was also found that PI4KIIA interacts with the pallidin subunit of BLOC-1.

Synonyms: PI4K2A-PLDN complex
Functions: BLOC complex; phosphatidylinositol kinase activity
Cell line: SHSY-5Y neuroblastoma cells
Purification: coimmunoprecipitation; mass spectrometry studies of complexes; pull down
Reference: PMID 23676666

Subunits (2):
- BLOC1S6 (biogenesis of lysosomal organelles complex 1 subunit 6): Biogenesis of lysosome-related organelles complex 1 subunit 6
- PI4K2A (phosphatidylinositol 4-kinase type 2 alpha): Phosphatidylinositol 4-kinase type 2-alpha
